Reaction: alpha-D-glucose 6-phosphate + beta-D-fructose = sucrose 6(F)-phosphate + H2O
Mass and charge balanced.

The same reaction in each source database:
- SABIO-RK: H2O + Sucrose 6-phosphate = alpha-D-Glucose 6-phosphate + beta-D-Fructose
- ModelSEED: H2O + 6-Phosphosucrose = alpha-D-Glucose 6-phosphate + beta-D-Fructose

Names: R06102; beta-fructofuranosidase
EC numbers: 3.2.1.26 (beta-fructofuranosidase)
Source identifiers: SABIO-RK 3666, ModelSEED rxn15584
MetaNetX MNXR153101
